Possible Homo sapiens genes, matched automatically to the figure's text: CXCL8, PLCB2, MAPK9, PIK3CD, PIK3CG, CXCR2, CXCR1, PLCE1, PLCB3, MAPK14, PLCB4, MAPK1, PRKCQ, PRKCZ, PLCG2, PRKCI, MAPK12, PRKD3, PRKCA, PLCB1, PIK3R6, MAPK3, MAPK8, PLCZ1, PIK3R3, MAPK10, MAPK13, PLCD3, PRKCD, PLCD1, PRKCB, PIK3CB, PLCG1, MAPK11, PRKCH, PIK3CA, PRKCE, PLCD4, PIK3R4, PRKCG, PIK3R5

Caption: Simplified schematic diagram of the IL-8 signaling pathway in neutrophil chemotaxis.
Paper: Exploring Inflammatory Disease Drug Effects on Neutrophil Function. Xiaojie Wu, et al. Analyst. ;139(16):4056-4063. PMC4119782, F1
Pathway figure: Simplified schematic diagram of the IL-8 signaling pathway in neutrophil chemotaxis
